Agnathia-otocephaly complex
KEGG disease H02118
Also called: Otocephaly
Category: Congenital malformation

Otocephaly, also referred to as agnathia-otocephaly complex, is an extremely rare lethal anomalad characterized by mandibular hypoplasia or agnathia, ventromedial auricular malposition (melotia) and/or auricular fusion (synotia), and microstomia with oroglossal hypoplasia or aglossia. The etiologic causes of otocephaly can be distinctly classified as a consequence of genetic and teratogenic factors. Recently, molecular genetic studies led to the identification of a loss of function genetic mutation in the PRRX1 gene. Teratogenic factors include smoking, alcohol usage, or even an exposure to radiation can increase the risk. In addition, other chemicals/drugs like streptonigrin antibiotics, trypan blue, theophylline, beclomethasone, salicylates, amidopyrine, mycophenolate, and phenytoin may increase the risk among pregnancies.

## Genes
- PRRX1 (paired related homeobox 1)

## Classification
- Human diseases in ICD-11 classification > 20 Developmental anomalies > Structural developmental anomalies primarily affecting one body system > Structural developmental anomalies of the ear > LA23  Otocephaly

## Cross-references
- ICD-11: LA23
- MeSH: C562503
- OMIM: 202650

## References
- Pauli RM et al. Familial agnathia-holoprosencephaly. Am J Med Genet 14:677-98 (1983) PMID:6846401
- Gekas J et al. Current perspectives on the etiology of agnathia-otocephaly. Eur J Med Genet 53:358-66 (2010) doi:10.1016/j.ejmg.2010.09.002
- Faye-Petersen O et al. Otocephaly: report of five new cases and a literature review. Fetal Pediatr Pathol 25:277-96 (2006) doi:10.1080/15513810601123417
- Sergi C and Kamnasaran D. PRRX1 is mutated in a fetus with agnathia-otocephaly. Clin Genet 79:293-5 (2011) doi:10.1111/j.1399-0004.2010.01531.x
- Celik T et al. PRRX1 is mutated in an otocephalic newborn infant conceived by consanguineous parents. Clin Genet 81:294-7 (2012) doi:10.1111/j.1399-0004.2011.01730.x
